APC Superfamily (Transporter Classification Database)

The APC superfamily consists of numerous families of porters that transport amino acids and their dereivatives. See: Chang A.B., Lin R., Studley W.K., Tran C.V., Saier M.H. Jr. 2004. Phylogeny as a Guide to Structure and Function of Membrane Transport Proteins. Mol Membr Biol. 21(3):171-81.
Wong, F.H., J.S. Chen, V. Reddy, J.L. Day, M.A. Shlykov, S.T. Wakabayashi, and M.H. Saier, Jr. (2012). The amino acid-polyamine-organocation superfamily. J. Mol. Microbiol. Biotechnol. 22: 105-113. These porters have the LeuT fold (Ferrada E and Superti-Furga G, 2022 [PMID 36164651]). These proteins have two 5 TMS repeats except for NCS2, AE and SulP which have two 7 TMS repeats. See: Vastermark A, Wollwage S, Houle ME, Rio R and Saier MH Jr. (2014). Expansion of the APC superfamily of secondary carriers, Proteins. 82:2797-2811. PMID: 25043943. and Västermark Å and Saier MH Jr. (2014) Evolutionary relationship between 5+5 and 7+7 inverted repeat folds within the amino acid-polyamine-organocation superfamily. Proteins. 82:336-46. PMID: 24038584.
2.A.3 - The Amino Acid-Polyamine-Organocation (APC) Family
2.A.15 - The Betaine/Carnitine/Choline Transporter (BCCT) Family
2.A.18 - The Amino Acid/Auxin Permease (AAAP) Family
2.A.21 - The Solute:Sodium Symporter (SSS) Family
2.A.22 - The Neurotransmitter:Sodium Symporter (NSS) Family
2.A.25 - The Alanine or Glycine:Cation Symporter (AGCS) Family
2.A.26 - The Branched Chain Amino Acid:Cation Symporter (LIVCS) Family
2.A.30 - The Cation-Chloride Cotransporter (CCC) Family
2.A.31 - The Anion Exchanger (AE) Family
2.A.39 - The Nucleobase:Cation Symporter-1 (NCS1) Family
2.A.40 - The Nucleobase/Ascorbate Transporter (NAT) or Nucleobase:Cation Symporter-2 (NCS2) Family
2.A.42 - The Hydroxy/Aromatic Amino Acid Permease (HAAAP) Family
2.A.46 - The Benzoate:H+ Symporter (BenE) Family
2.A.53 - The Sulfate Permease (SulP) Family
2.A.55 - The Metal Ion (Mn2+-iron) Transporter (Nramp) Family
2.A.72 - The K+ Uptake Permease (KUP) Family
2.A.114 - The Putative Peptide Transporter Carbon Starvation CstA (CstA) Family
2.A.120 - The Putative Amino Acid Permease (PAAP) Family